# cyaA

Organism: Escherichia coli K-12 MG1655
Source: RegulonDB 14.5
Location: 3991153-3993699, forward strand
Promoter sequences: the transcription start is the capital letter

Genes in order:
1. cyaA (b3806): adenylate cyclase

Transcription units:
- cyaA, from promoter cyaAp1, start -363 from cyaA, sequence tttggcgtgtggcaattcttaaaacattgtctaacatgcttgttaccgtcattatcatccGtggtccatcctaacatcctt. Unrated evidence.
- cyaA, from promoter cyaAp2 (sigma70), start -379 from cyaA, sequence cagagtgcaagtgggctttggcgtgtggcaattcttaaaacattgtctaacatgcttgttAccgtcattatcatccgtggt. Unrated evidence.
- cyaA, from promoter cyaAp (sigma70), start -154 from cyaA, sequence tacacttgtatgtagcgcatctttctttacggtcaatcagcaaggtgttaaattgatcacGttttagaccattttttcgtc; repressed by CRP-cyclic-AMP. Unrated evidence, PMID 8392509.
